Organism: Pseudotsuga menziesii (Douglas-fir) (Abies menziesii)

Member: Alpha-bisabolene synthase, UniProt P85964, EC 4.2.3.38
  (2E,6E)-farnesyl diphosphate = (E,R)-alpha-bisabolene + diphosphate [RHEA:25436]
  Cofactors: Mn(2+), K(+)
  Location: Cytoplasm
  Function: Involved in defensive oleoresin formation in conifers in response to insect attack or other injury. Involved in sesquiterpene (C15) olefins biosynthesis (By similarity).
  Evidence for the pathway: by similarity
Member: (E)-gamma-bisabolene synthase, gene TPS3, UniProt Q4QSN4, EC 4.2.3.59
  (2E,6E)-farnesyl diphosphate = (E)-gamma-bisabolene + diphosphate [RHEA:28298] PMID:15921711
  Cofactors: Mg(2+), Mn(2+)
  Location: Cytoplasm
  Function: Involved in defensive oleoresin formation in conifers in response to insect attack or other injury. Involved in sesquiterpene (C15) olefins biosynthesis. Produces mainly (E)-gamma-bisabolene when used with farnesyl diphosphate as substrate. No activity with geranyl diphosphate or geranylgeranyl diphosphate.

Pathway: oleoresin biosynthesis (terpene metabolism) in Pseudotsuga menziesii (Douglas-fir) (Abies menziesii).
